MNXR115084: alpha-1,3-mannosyl-glycoprotein 2-beta-N-acetylglucosaminyltransferase

Reaction: UDP + H(+) + N(4)-{beta-D-GlcNAc-(1->2)-alpha-D-Man-(1->3)-[alpha-D-Man-(1->3)-[alpha-D-Man-(1->6)]-alpha-D-Man-(1->6)]-beta-D-Man-(1->4)-beta-D-GlcNAc-(1->4)-beta-D-GlcNAc}-L-Asn residue = UDP-N-acetyl-alpha-D-glucosamine + N(4)-(alpha-D-Man-(1->3)-[alpha-D-Man-(1->3)-[alpha-D-Man-(1->6)]-alpha-D-Man-(1->6)]-beta-D-Man-(1->4)-beta-D-GlcNAc-(1->4)-beta-D-GlcNAc)-L-Asn residue
Mass and charge balanced.
EC numbers: 2.4.1.101 (alpha-1,3-mannosyl-glycoprotein 2-beta-N-acetylglucosaminyltransferase)

The same reaction in each source database:
- MetaCyc 2.4.1.101-RXN: UDP-N-acetyl-alpha-D-glucosamine + Man5(GlcNAc)2-[protein] (isomer 5A1,2) => H+ + Man5(GlcNAc)3-[protein] + UDP
- ModelSEED rxn43035: UDP-N-acetylglucosamine + Mannosyl5-N-Glycans = UDP + Mannosyl5-N-acetyl-glucosamine2-R
